A biosynthetic gene cluster
Organism: Actinomadura  parvosata subsp.  kistnae  (NCBI taxon 98346)
Biosynthetic class: NRPS, Type I
Locus: CP017717.1, positions 1780967-1852209. Evidence linking the locus to the compound: Gene expression correlated with compound production [doi:10.1038/s41467-019-10384-w, doi:10.1039/C6MD00637J]
Annotation: completeness complete, quality questionable, entry pending.

Nonomuraea sp. ATCC55076

Genes, in cluster order
BKM31_07955 (AQZ61417.1; 97 aa, + strand): hypothetical protein
BKM31_07960 (AQZ61418.1; 229 aa, - strand): NAD(P)H dehydrogenase
BKM31_07965 (AQZ61419.1; 150 aa, + strand): MarR family transcriptional regulator. predicted role: regulatory
BKM31_07970 (AQZ61420.1; 295 aa, - strand): aminoglycoside phosphotransferase. predicted role: biosynthetic, additional; domains APH
BKM31_07975 (AQZ70222.1; 211 aa, + strand): hypothetical protein
BKM31_07980 (AQZ70223.1; 389 aa, + strand): acyltransferase. predicted role: biosynthetic, additional
BKM31_07985 (AQZ70224.1; 179 aa, + strand): hypothetical protein
BKM31_07990 (AQZ61421.1; 227 aa, + strand): DNA-binding response regulator. predicted role: regulatory
BKM31_07995 (AQZ61422.1; 482 aa, + strand): two-component sensor histidine kinase. predicted role: regulatory
BKM31_08000 (AQZ61423.1; 670 aa, + strand): hypothetical protein. predicted role: transport
BKM31_08005 (AQZ61424.1; 85 aa, - strand): hypothetical protein
BKM31_08010 (AQZ61425.1; 192 aa, - strand): TetR family transcriptional regulator. predicted role: regulatory
BKM31_08015 (AQZ61426.1; 263 aa, - strand): retinol dehydrogenase. predicted role: biosynthetic, additional; domain order PKS_KR
BKM31_08020 (AQZ70225.1; 317 aa, - strand): hypothetical protein
BKM31_08025 (AQZ61427.1; 222 aa, + strand): methyltransferase. predicted role: biosynthetic, additional
BKM31_08030 (AQZ61428.1; 442 aa, - strand): FAD-linked oxidase. predicted role: biosynthetic, additional
BKM31_08035 (AQZ61429.1; 472 aa, + strand): GntR family transcriptional regulator. predicted role: biosynthetic, additional; domain order Aminotran_1_2
BKM31_08040 (AQZ61430.1; 221 aa, + strand): hypothetical protein. predicted role: transport
BKM31_08045 (AQZ61431.1; 162 aa, - strand): hypothetical protein
BKM31_08050 (AQZ61432.1; 996 aa, + strand): hypothetical protein
BKM31_08055 (AQZ61433.1; 363 aa, + strand): sugar ABC transporter substrate-binding protein. predicted role: transport
BKM31_08060 (AQZ61434.1; 256 aa, + strand): ABC transporter ATP-binding protein. predicted role: transport
BKM31_08065 (330 aa, + strand): iron transporter. predicted role: transport
BKM31_08070 (AQZ61435.1; 450 aa, + strand): MFS transporter. predicted role: transport
BKM31_08075 (AQZ70226.1; 442 aa, + strand): flavoprotein. predicted role: biosynthetic, additional; domains Pyr_redox_2, DAO
BKM31_08080 (AQZ61436.1; 112 aa, + strand): transcriptional regulator. predicted role: regulatory
BKM31_08085 (AQZ61437.1; 123 aa, - strand): hypothetical protein
BKM31_08090 (AQZ61438.1; 247 aa, + strand): short-chain dehydrogenase. predicted role: biosynthetic, additional; domain order PKS_KR
BKM31_08095 (AQZ70227.1; 289 aa, + strand): RNA polymerase subunit sigma-70. predicted role: regulatory
BKM31_08100 (AQZ61439.1; 147 aa, - strand): MarR family transcriptional regulator. predicted role: regulatory
BKM31_08105 (AQZ61440.1; 451 aa, + strand): MFS transporter. predicted role: transport
BKM31_08110 (AQZ61441.1; 141 aa, + strand): cobalamin adenosyltransferase
BKM31_08115 (AQZ61442.1; 121 aa, - strand): hypothetical protein
BKM31_08120 (AQZ61443.1; 298 aa, - strand): LLM class F420-dependent oxidoreductase. predicted role: biosynthetic, additional
BKM31_08125 (AQZ61444.1; 192 aa, + strand): TetR family transcriptional regulator. predicted role: regulatory
BKM31_08130 (AQZ61445.1; 1113 aa, - strand): hypothetical protein
BKM31_08135 (AQZ61446.1; 333 aa, - strand): LysR family transcriptional regulator. predicted role: regulatory
BKM31_08140 (AQZ61447.1; 408 aa, + strand): MFS transporter. predicted role: transport
BKM31_08145 (AQZ61448.1; 684 aa, + strand): hypothetical protein
BKM31_08150 (AQZ70228.1; 294 aa, - strand): hypothetical protein. predicted role: regulatory
BKM31_08155 (AQZ61449.1; 139 aa, + strand): hypothetical protein
BKM31_08160 (AQZ61450.1; 571 aa, + strand): copper oxidase
BKM31_08165 (AQZ61451.1; 697 aa, + strand): hypothetical protein. predicted role: biosynthetic; domains Thiopeptide_F_RRE, Heterocycloanthracin_C_RRE
BKM31_08170 (AQZ61452.1; 650 aa, + strand): hypothetical protein. predicted role: biosynthetic; domains YcaO, TIGR03604
BKM31_08175 (AQZ61453.1; 591 aa, + strand): hypothetical protein. predicted role: biosynthetic; domains PF00881
BKM31_08180 (AQZ61454.1; 59 aa, + strand): hypothetical protein
BKM31_08185 (AQZ61455.1; 913 aa, + strand): hypothetical protein. predicted role: biosynthetic; domains Lant_dehydr_N
BKM31_08190 (AQZ61456.1; 446 aa, + strand): hypothetical protein. predicted role: biosynthetic; domains Lant_dehydr_C
BKM31_08195 (AQZ61457.1; 400 aa, + strand): hypothetical protein. predicted role: biosynthetic; domains Lant_dehydr_C
BKM31_08200 (AQZ61458.1; 215 aa, - strand): GntR family transcriptional regulator. predicted role: regulatory
BKM31_08205 (AQZ61459.1; 193 aa, + strand): kinase inhibitor
BKM31_08210 (AQZ61460.1; 134 aa, + strand): cupin
BKM31_08215 (AQZ61461.1; 244 aa, + strand): TetR family transcriptional regulator. predicted role: regulatory
BKM31_08220 (AQZ61462.1; 285 aa, - strand): NAD(P)-dependent oxidoreductase. predicted role: other
BKM31_08225 (AQZ61463.1; 268 aa, - strand): NADPH-dependent ferric siderophore reductase. predicted role: other
BKM31_08230 (AQZ61464.1; 302 aa, - strand): phthalate 4,5-dioxygenase. predicted role: other
BKM31_08235 (AQZ61465.1; 214 aa, - strand): flavin-nucleotide-binding protein
BKM31_08240 (AQZ61466.1; 204 aa, + strand): TetR family transcriptional regulator. predicted role: regulatory
BKM31_08245 (AQZ61467.1; 416 aa, - strand): cytochrome. predicted role: biosynthetic, additional; domains p450
BKM31_08250 (AQZ61468.1; 305 aa, - strand): AraC family transcriptional regulator. predicted role: regulatory
BKM31_08255 (AQZ61469.1; 281 aa, + strand): NAD(P)-dependent oxidoreductase. predicted role: other
BKM31_08260 (AQZ61470.1; 375 aa, + strand): hypothetical protein
BKM31_08265 (AQZ70229.1; 385 aa, - strand): rod shape-determining protein RodA

References: doi:10.1038/s41467-019-10384-w, doi:10.1039/C6MD00637J

This cluster makes kistamicin (MIBiG BGC0002892).

Compounds
kistamicin: also called kistamycin; C61H51ClN8O15, 1171.3256 Da; class Glycopeptide; moieties Hydroxy phenyl glycine (Hpg), tyrosine, dihydroxy phenyl glycine (Dpg), tryptophan; SMILES O=C(NC(C(O)=O)C1=CC(OC2=C(Cl)C=C(C(NC(C3NC(C(C4=CC(O)=CC(O)=C4)NC(C(NC(C(N)CC5=CC=C(O)C=C5)=O)CC6=CNC7=CC8=CC=C76)=O)=O)=O)C(N9)=O)C=C2)=C(O)C=C1)C9CC(C=C%10)=CC=C%10OC%11=CC3=CC8=C%11O; bioactivity: antibacterial